CLN5 (Homo sapiens): relations recorded in Comparative Toxicogenomics Database
This database curates links between chemicals and genes. Its gene-to-gene pairs are inferred by rule, often only because both genes are linked to the same chemical, so the cited papers may not show a direct effect.

CLN5 has its expression controlled by NOG [PMID 27188386].
CLN5 is affected by 2,3,7,8-tetrachlorodibenzodioxine [PMID 23152189]; CGP 52608 [PMID 28238834]; acrylamide [PMID 32763439]; aflatoxin B1 [PMID 27153756]; carbamazepine [PMID 25979313]; copper(II) sulfate [PMID 19549813]; cyclosporin A [PMID 20106945]; dicrotophos [PMID 28302478]; dorsomorphin [PMID 27188386]; doxorubicin [PMID 29803840]; ethyl methanesulfonate [PMID 23649840]; formaldehyde [PMID 23649840]; gallic acid [PMID 34408198]; ivermectin [PMID 32959892]; ketoconazole [PMID 36621641]; leflunomide [PMID 28988120]; methyl methanesulfonate [PMID 23649840]; nickel atom [PMID 23195993]; ozone [PMID 35430440]; phenylmercury acetate [PMID 26272509, 27188386]; potassium chromate [PMID 22714537]; quercetin [PMID 21632981]; sunitinib [PMID 31533062]; temozolomide [PMID 31758290]; torcetrapib [PMID 23228038].
CLN5 is affected by trichostatin A [PMID 24935251, 26272509, 27188386]; valproic acid [PMID 23179753, 24935251].
CLN5 is in a complex with RORA.